Curated chemical-gene interactions, Comparative Toxicogenomics Database (part 2 of 2)
Organism: organism not stated

- [MB protein co-treated with the compound] results in increased oxidation of Uric Acid (PMID 3199797)
- Tiopronin inhibits the reaction [[MB protein co-treated with the compound] results in increased oxidation of Arachidonic Acid] (PMID 3199797)
- Tiopronin inhibits the reaction [[MB protein co-treated with the compound] results in increased oxidation of Uric Acid] (PMID 3199797)
- [SOD2 protein results in increased chemical synthesis of the compound] which results in increased expression of MMP1 mRNA (PMID 12538496)
- [SOD2 protein results in increased chemical synthesis of the compound] which results in increased expression of MMP10 mRNA (PMID 12538496)
- [SOD2 protein results in increased chemical synthesis of the compound] which results in increased expression of MMP11 mRNA (PMID 12538496)
- [SOD2 protein results in increased chemical synthesis of the compound] which results in increased expression of MMP12 mRNA (PMID 12538496)
- [SOD2 protein results in increased chemical synthesis of the compound] which results in increased expression of MMP13 mRNA (PMID 12538496)
- [SOD2 protein results in increased chemical synthesis of the compound] which results in increased expression of MMP2 mRNA (PMID 12538496)
- [SOD2 protein results in increased chemical synthesis of the compound] which results in increased expression of MMP3 mRNA (PMID 12538496)
- [SOD2 protein results in increased chemical synthesis of the compound] which results in increased expression of MMP7 mRNA (PMID 12538496)
- [SOD2 protein results in increased chemical synthesis of the compound] which results in increased expression of MMP9 mRNA (PMID 12538496)
- MPO protein results in increased metabolism of the compound (PMID 19326902)
- [MPO protein results in increased metabolism of the compound] which results in increased chemical synthesis of Hypochlorous Acid (PMID 19326902)
- MT1 protein inhibits the reaction [the compound results in increased abundance of Zinc] (PMID 16936243)
- MT1 protein results in decreased susceptibility to the compound (PMID 22914987)
- the compound inhibits the reaction [TNF protein results in increased phosphorylation of NFKBIA protein] (PMID 16863996)
- the compound results in increased phosphorylation of and results in increased degradation of NFKBIA protein (PMID 16395278)
- Acetylcysteine inhibits the reaction [the compound promotes the reaction [PML protein binds to PML protein]] (PMID 20609355)
- Ethylmaleimide inhibits the reaction [the compound promotes the reaction [PML protein binds to PML protein]] (PMID 20609355)
- the compound promotes the reaction [PML protein binds to PML protein] (PMID 20609355)
- 9,11-linoleic acid inhibits the reaction [the compound results in increased oxidation of and results in decreased activity of PON1] (PMID 12934671)
- the compound results in increased oxidation of and results in decreased activity of PON1 (PMID 12934671)
- trans-10,cis-12-conjugated linoleic acid inhibits the reaction [the compound results in increased oxidation of and results in decreased activity of PON1] (PMID 12934671)
- POR protein results in increased chemical synthesis of the compound (PMID 27558805)
- PRDX3 protein results in increased metabolism of the compound (PMID 21355852)
- PRKCD protein affects the reaction [the compound results in increased phosphorylation of SHC1 protein alternative form] (PMID 19168439)
- Edetic Acid inhibits the reaction [[the compound co-treated with Ferrous Compounds] results in increased oxidation of PTH protein] (PMID 19455640)
- [the compound co-treated with Ferric Compounds] results in increased oxidation of PTH protein (PMID 19455640)
- [the compound co-treated with Ferrous Compounds] results in increased oxidation of PTH protein (PMID 19455640)
- Mannitol inhibits the reaction [[the compound co-treated with Ferrous Compounds] results in increased oxidation of PTH protein] (PMID 19455640)
- Methionine inhibits the reaction [[the compound co-treated with Ferrous Compounds] results in increased oxidation of PTH protein] (PMID 19455640)
- Methionine inhibits the reaction [the compound results in increased oxidation of PTH protein] (PMID 19455640)
- the compound results in increased phosphorylation of and results in increased activity of RPS6KB1 protein (PMID 11861821)
- Wortmannin inhibits the reaction [the compound results in increased phosphorylation of and results in increased activity of RPS6KB1 protein] (PMID 11861821)
- the compound promotes the reaction [S100A2 protein binds to S100A2 protein] (PMID 21924240)
- cupric chloride promotes the reaction [the compound results in increased oxidation of SNCA protein] (PMID 16839607)
- [SOD1 protein results in increased metabolism of Superoxides] which results in increased abundance of the compound (PMID 18480265)
- [SOD1 protein results in increased metabolism of Superoxides] which results in increased chemical synthesis of the compound (PMID 11861405)
- SOD2 protein results in increased abundance of the compound (PMID 21749277)
- SOD2 protein results in increased chemical synthesis of the compound (PMID 12538496, 16910777, 28495429)
- [SOD2 protein results in increased chemical synthesis of the compound] results in decreased susceptibility to [TNF protein co-treated with Cycloheximide] (PMID 16910777)
- [SOD2 protein results in increased chemical synthesis of the compound] which results in increased oxidation of diacetyldichlorofluorescein (PMID 16910777)
- [SOD2 protein results in increased metabolism of Superoxides] which results in increased chemical synthesis of the compound (PMID 16570159, 16619034, 16910777)
- [SOD2 protein results in increased reduction of Superoxides] which results in increased chemical synthesis of the compound (PMID 10942521)
- TARDBP affects the reaction [the compound results in decreased expression of SQSTM1 protein] (PMID 30320895)
- TARDBP affects the reaction [the compound results in increased abundance of Reactive Oxygen Species] (PMID 30320895)
- TARDBP affects the susceptibility to the compound (PMID 30320895)
- Lipopolysaccharides promotes the reaction [TNF protein results in increased abundance of the compound] (PMID 7534305)
- TNF protein results in increased abundance of the compound (PMID 7534305)
- the compound results in increased phosphorylation of and results in increased activity of TP53 protein (PMID 18608517)
- TXN2 protein results in increased metabolism of the compound (PMID 21355852)
- TXNRD2 protein results in increased metabolism of the compound (PMID 21355852)
- Resveratrol inhibits the reaction [TYR protein results in increased abundance of the compound] (PMID 15885091)
- TYR protein results in increased abundance of the compound (PMID 15885091)
- XDH protein alternative form results in increased chemical synthesis of the compound (PMID 19231354)

Effects on cell and tissue processes:
- [the compound co-treated with TGFB2 protein] results in increased apoptotic DNA fragmentation, in Cornea, Endothelial Cells, Cell Line (PMID 20606027)
- Minocycline inhibits the reaction [[the compound co-treated with TGFB2 protein] results in increased apoptotic DNA fragmentation], in Cornea, Endothelial Cells, Cell Line (PMID 20606027)
- [Acetylcysteine results in increased apoptotic process] which results in increased abundance of the compound, in Neutrophils (PMID 10802225)
- AGT protein modified form promotes the reaction [the compound results in increased apoptotic process], in Carotid Arteries, Endothelial Cells (PMID 15867141)
- CAT protein inhibits the reaction [the compound results in increased apoptotic process], in CD4-Positive T-Lymphocytes, Cell Line (PMID 9184692)
- [Glutathione results in increased apoptotic process] which results in increased abundance of the compound, in Neutrophils (PMID 10802225)
- [the compound co-treated with TGFB2 protein] results in increased apoptotic process, in Cornea, Endothelial Cells, Cell Line (PMID 20606027)
- the compound promotes the reaction [TNF protein results in increased apoptotic process], in Hepatocytes, Cells, Cultured (PMID 16863996)
- Minocycline inhibits the reaction [[the compound co-treated with TGFB2 protein] results in increased apoptotic process], in Cornea, Endothelial Cells, Cell Line (PMID 20606027)
- epigallocatechin gallate inhibits the reaction [the compound results in increased cell death], in Hepatocytes (PMID 25955525)
- ginsenoside Rb1 inhibits the reaction [the compound results in increased cell death], in Astrocytes, Cells, Cultured (PMID 17659841)
- ginsenoside Rb2 inhibits the reaction [the compound results in increased cell death], in Astrocytes, Cells, Cultured (PMID 17659841)
- ginsenoside Re inhibits the reaction [the compound results in increased cell death], in Astrocytes, Cells, Cultured (PMID 17659841)
- ginsenoside Rg1 inhibits the reaction [the compound results in increased cell death], in Astrocytes, Cells, Cultured (PMID 17659841)
- the compound results in increased cell death, in Astrocytes, Cells, Cultured (PMID 17659841)
- the compound results in increased cell death, in Hepatocytes (PMID 25955525)
- [Mesalamine results in increased cellular oxidant detoxification] which results in decreased abundance of the compound (PMID 9825118)
- ginsenoside Rb1 inhibits the reaction [the compound results in increased cellular response to reactive oxygen species], in Astrocytes, Cells, Cultured (PMID 17659841)
- ginsenoside Rb2 inhibits the reaction [the compound results in increased cellular response to reactive oxygen species], in Astrocytes, Cells, Cultured (PMID 17659841)
- ginsenoside Rd inhibits the reaction [the compound results in increased cellular response to reactive oxygen species], in Astrocytes, Cells, Cultured (PMID 17659841)
- ginsenoside Re inhibits the reaction [the compound results in increased cellular response to reactive oxygen species], in Astrocytes, Cells, Cultured (PMID 17659841)
- ginsenoside Rg1 inhibits the reaction [the compound results in increased cellular response to reactive oxygen species], in Astrocytes, Cells, Cultured (PMID 17659841)
- the compound results in increased cellular response to reactive oxygen species, in Astrocytes, Cells, Cultured (PMID 17659841)
- Aspirin inhibits the reaction [[the compound co-treated with Copper] results in increased DNA catabolic process] (PMID 12054526)
- [the compound co-treated with Copper] results in increased DNA catabolic process (PMID 12054526)
- [doxorubicin-iron complex co-treated with the compound] results in increased DNA metabolic process (PMID 25920575)
- the compound results in decreased histone H3 acetylation, in Cells (PMID 23391216)
- [the compound results in decreased histone H3 acetylation] which results in decreased expression of FOXA2 mRNA, in Cells (PMID 23391216)
- the compound results in decreased histone H3-K4 trimethylation, in Cells (PMID 23391216)
- [the compound results in decreased histone H3-K4 trimethylation] which results in decreased expression of FOXA2 mRNA, in Cells (PMID 23391216)
- the compound results in increased histone H4-K20 trimethylation, in Cells (PMID 23391216)
- [the compound results in increased histone H4-K20 trimethylation] which results in decreased expression of FOXA2 mRNA, in Cells (PMID 23391216)
- [Copper Sulfate co-treated with the compound] results in increased lipid oxidation (PMID 27618287)
- [[Copper Sulfate co-treated with the compound] results in increased lipid oxidation] which results in increased oxidation of 1-palmitoyl-2-docosahexaenoyl-sn-glycero-3-phosphocholine (PMID 27618287)
- [[[Copper Sulfate co-treated with the compound] results in increased lipid oxidation] which results in increased oxidation of 1-palmitoyl-2-docosahexaenoyl-sn-glycero-3-phosphocholine] which results in increased abundance of Pimelic Acids analog (PMID 27618287)
- the compound results in increased neuron death in response to hydrogen peroxide, in Retinal Ganglion Cells, Cell Line (PMID 30320895)
- TARDBP affects the reaction [the compound results in increased neuron death in response to hydrogen peroxide], in Retinal Ganglion Cells, Cell Line (PMID 30320895)
- the compound results in increased neuron intrinsic apoptotic signaling pathway in response to hydrogen peroxide, in Retinal Ganglion Cells, Cell Line (PMID 30320895)
- TARDBP affects the reaction [the compound results in increased neuron intrinsic apoptotic signaling pathway in response to hydrogen peroxide], in Retinal Ganglion Cells, Cell Line (PMID 30320895)
- [nickel chloride co-treated with the compound] results in increased nucleic acid phosphodiester bond hydrolysis (PMID 2686851)
- [APP protein modified form binds to Heme] promotes the reaction [[Nitrites co-treated with the compound] results in increased peptidyl-tyrosine modification] (PMID 25387246)
- [Nitrites co-treated with the compound] results in increased peptidyl-tyrosine modification (PMID 25387246)
- [[Nitrites co-treated with the compound] results in increased peptidyl-tyrosine modification] which results in decreased protein homooligomerization (PMID 25387246)
- the compound results in increased positive regulation of apoptotic process (PMID 27635674)
- Acetylcysteine inhibits the reaction [the compound results in increased positive regulation of cell size], in Myocytes, Cardiac, Cells, Cultured (PMID 11861821)
- Buthionine Sulfoximine promotes the reaction [the compound results in increased positive regulation of cell size], in Myocytes, Cardiac, Cells, Cultured (PMID 11861821)
- the compound results in increased positive regulation of cell size, in Myocytes, Cardiac, Cells, Cultured (PMID 11861821)
- Sirolimus inhibits the reaction [the compound results in increased positive regulation of cell size], in Myocytes, Cardiac, Cells, Cultured (PMID 11861821)
- Wortmannin inhibits the reaction [the compound results in increased positive regulation of cell size], in Myocytes, Cardiac, Cells, Cultured (PMID 11861821)
- the compound results in increased positive regulation of hydrogen peroxide-induced cell death, in Retinal Ganglion Cells, Cell Line (PMID 30320895)
- TARDBP affects the reaction [the compound results in increased positive regulation of hydrogen peroxide-induced cell death], in Retinal Ganglion Cells, Cell Line (PMID 30320895)
- the compound results in increased positive regulation of necrotic cell death (PMID 27635674)
- the compound results in decreased positive regulation of store-operated calcium channel activity, in Mast Cells (PMID 19467708)
- [the compound co-treated with Ionophores co-treated with Arachidonic Acid] affects positive regulation of stress-activated MAPK cascade, in B-Lymphocytes, Cell Line (PMID 11698504)
- the compound results in decreased positive regulation of superoxide anion generation, in Mast Cells (PMID 19467708)
- the compound results in increased positive regulation of tryptophan metabolic process (PMID 26686552)
- [the compound results in increased positive regulation of tryptophan metabolic process] which results in increased chemical synthesis of 6-formylindolo(3,2-b)carbazole (PMID 26686552)
- [the compound results in increased positive regulation of tryptophan metabolic process] which results in increased chemical synthesis of indole-3-acetaldehyde (PMID 26686552)
- [[the compound results in increased positive regulation of tryptophan metabolic process] which results in increased chemical synthesis of indole-3-acetaldehyde] which results in increased chemical synthesis of 6-formylindolo(3,2-b)carbazole (PMID 26686552)
- Hydrogen inhibits the reaction [the compound results in increased reactive oxygen species biosynthetic process] (PMID 26271894)
- the compound results in increased reactive oxygen species biosynthetic process (PMID 26271894)
- Acetylcysteine inhibits the reaction [the compound results in increased regulation of cell size], in Myocytes, Cardiac, Cells, Cultured (PMID 11861821)
- Buthionine Sulfoximine promotes the reaction [the compound results in increased regulation of cell size], in Myocytes, Cardiac, Cells, Cultured (PMID 11861821)
- the compound results in increased regulation of cell size, in Myocytes, Cardiac, Cells, Cultured (PMID 11861821)
- Sirolimus inhibits the reaction [the compound results in increased regulation of cell size], in Myocytes, Cardiac, Cells, Cultured (PMID 11861821)
- Wortmannin inhibits the reaction [the compound results in increased regulation of cell size], in Myocytes, Cardiac, Cells, Cultured (PMID 11861821)
- [[Copper binds to phthalic acid binds to 1,10-phenanthroline] which results in increased removal of superoxide radicals] which results in increased chemical synthesis of the compound (PMID 22659117)
- [[Copper binds to phthalic acid binds to 2,2'-Dipyridyl] which results in increased removal of superoxide radicals] which results in increased chemical synthesis of the compound (PMID 22659117)
- [copper(II) aspirinate results in increased removal of superoxide radicals] which results in increased chemical synthesis of the compound (PMID 22659117)
- AGT protein modified form promotes the reaction [the compound results in increased response to oxidative stress], in Carotid Arteries, Endothelial Cells (PMID 15867141)
- the compound affects response to oxidative stress (PMID 11698504)
- SB 203580 inhibits the reaction [the compound affects response to stress], in B-Lymphocytes, Cell Line (PMID 11698504)

Compound: Hydrogen Peroxide (MeSH D006861)
